papla-GEM: Butanoate metabolism
Organism: Papiliotrema laurentii
8 reactions and 12 genes.

- 2-oxoglutarate + gamma-aminobutyrate => L-glutamate + succinic semialdehyde in the cytoplasm. 4-aminobutyrate transaminase (EC 2.6.1.19), encoded by PAPLA_02875. Rhea 23352; KEGG R01648; MetaNetX MNXR95186.
- H2O + NADP(+) + succinic semialdehyde => 2 H+ + NADPH + succinate in the cytoplasm. succinate-semialdehyde dehydrogenase (NADP) (EC 1.2.1.16), encoded by PAPLA_00036 or PAPLA_01760 or PAPLA_02435 or PAPLA_04152 or PAPLA_04722 or PAPLA_05667. Rhea 13213; KEGG R00714; MetaNetX MNXR104541.
- 2 acetyl-CoA => acetoacetyl-CoA + coenzyme A in the cytoplasm. acetyl-CoA C-acetyltransferase (EC 2.3.1.9), encoded by PAPLA_00899 or PAPLA_01492 or PAPLA_01644. Rhea 21036; KEGG R00238; MetaNetX MNXR95194.
- acetoacetyl-CoA + acetyl-CoA + H2O => 3-hydroxy-3-methylglutaryl-CoA + coenzyme A + H+ in the cytoplasm. hydroxymethylglutaryl CoA synthase (EC 2.3.3.10), encoded by PAPLA_04117. Rhea 10188; KEGG R01978; MetaNetX MNXR100660;MNXR107257.
- 2 acetyl-CoA => acetoacetyl-CoA + coenzyme A in the mitochondrion. acetyl-CoA C-acetyltransferase (EC 2.3.1.9), encoded by PAPLA_00899 or PAPLA_01492 or PAPLA_01644. Rhea 21036; KEGG R00238; MetaNetX MNXR95194.
- acetoacetyl-CoA + acetyl-CoA + H2O => 3-hydroxy-3-methylglutaryl-CoA + coenzyme A + H+ in the mitochondrion. hydroxymethylglutaryl CoA synthase (EC 2.3.3.10), encoded by PAPLA_04117. Rhea 10188; KEGG R01978; MetaNetX MNXR100660;MNXR107257.
- 2-oxobutanoate + H+ + pyruvate => (S)-2-acetyl-2-hydroxybutanoate + carbon dioxide in the mitochondrion. 2-aceto-2-hydroxybutanoate synthase (EC 2.2.1.6), encoded by PAPLA_03446.
- H+ + 2 pyruvate => 2-acetyllactic acid + carbon dioxide in the mitochondrion. acetolactate synthase (EC 2.2.1.6), encoded by PAPLA_03446.